MNXR131877: uracil-DNA glycosylase

Reaction: uracil + Apyrimidinic site in DNA = DNA + H2O
Not balanced or not checked.
EC numbers: 3.2.2.27 (uracil-DNA glycosylase)

The same reaction in each source database:
- SABIO-RK 13245: H2O + DNA = Uracil + Apyrimidinic site in DNA
